Karilysin (gene KLY, UniProt D0EM77, HMDBP13398); also called Matrix metalloprotease-like enzyme, MMP-like enzyme

Organism: Tannerella forsythia 92A2
EC: 3.4.24.-
Specific function: Metalloprotease able to cleave casein, gelatin, elastin, fibrinogen and fibronectin. Shows exclusive preference for hydrophobic residues, especially Leu, Tyr and Met, at the P1' position of substrates, and for Pro or Ala at P3. Can efficiently cleave the antimicrobial peptide LL-37 which is a component of the immune system, leading to a significant reduction of its bactericidal activity. Is also able to inhibit all pathways of the human complement system. The classical and lectin complement pathways are inhibited because of the efficient degradation of mannose-binding lectin, ficolin-2, ficolin-3, and C4 by karilysin, whereas inhibition of the terminal pathway is caused by cleavage of C5. Thus, karilysin appears to be a major virulence factor of T.forsythia that contributes to evasion of the human immune response and periodontal disease. Seems to act synergistically with gingipains from the periodontal pathogen P.gingivalis present at the same sites of infection.
Domains: Peptidase_M10 (PF00413), Por_Secre_tail (PF18962)

Associated metabolites
Elastin

Gene Ontology
Biological process: pathogenesis
Cellular component: extracellular region; extracellular matrix
Molecular function: zinc ion binding; metalloendopeptidase activity

References
PMID 19919176, PMID 20375548, PMID 22287711, PMID 23119051, PMID 21166898, PMID 23695557